Relations of Homo sapiens ARF1 in Comparative Toxicogenomics Database, through Pathway Commons
Gene-to-gene relations here were derived automatically, often by joining two papers through a shared chemical. They need not mean that one gene acts on the other.

ARF1 catalyses a step that follows the step catalysed by ATOX1 [PMID 21034850, 32278528]; ATP7A [PMID 11350187, 14985339, 15467011, 15923132, 21034850, 21336677 and 5 more]; ATP7B [PMID 16549536, 21034850, 24368744, 24522273, 32278528]; CLDN3 [PMID 21034850, 23053666]; CLDN4 [PMID 21034850, 23053666]; MTHFR [PMID 21034850, 24583748]; SCO1 [PMID 21034850, 21563821]; SCO2 [PMID 21034850, 21563821, 23345593]; SELENBP1 [PMID 21034850, 23720494]; SLC31A1 [PMID 21034850, 25594011, 32278528]; SLC31A2 [PMID 21034850, 24522273]; SMIM1 [PMID 21034850, 23720494].
ARF1 has its expression controlled by INS [PMID 28628672]; NOG [PMID 27188386].
ARF1 has its state changed by OGA.
ARF1 is affected by 3-isobutyl-1-methyl-7H-xanthine [PMID 28628672]; Arsenic [PMID 25304211, 32525701]; Arsenic Trioxide [PMID 20458559]; CD437 [PMID 12958071]; Copper [PMID 20971185]; N-formyl-L-methionyl-L-leucyl-L-phenylalanine [PMID 10931844]; Vincristine [PMID 23649840]; all-trans-retinoic acid [PMID 21934132]; benzo[a]pyrene [PMID 27901495]; bisphenol A [PMID 21786754, 30903817]; bisphenol F [PMID 28628672]; cadmium atom [PMID 23369406]; cisplatin [PMID 27594783]; cyclosporin A [PMID 19770486, 20106945, 25562108]; dexamethasone [PMID 28628672]; dorsomorphin [PMID 27188386]; enzyme inhibitor [PMID 23301498]; ethanol [PMID 29432896]; gemcitabine [PMID 17039268]; genistein [PMID 16705744]; hydralazine [PMID 17183730]; hydrogen peroxide [PMID 18951874]; indometacin [PMID 28628672]; irinotecan [PMID 18927307]; ivermectin [PMID 32959892].
ARF1 is affected by p-chloromercuribenzoic acid [PMID 26272509, 27188386]; phorbol 13-acetate 12-myristate [PMID 10931844]; ribonucleotide; sodium arsenite [PMID 33939924]; theophylline [PMID 18951874]; trichostatin A [PMID 24935251]; valproic acid [PMID 17183730, 23179753, 27188386].
ARF1 is in a complex with CAPRIN1.